Curated chemical-gene interactions, Comparative Toxicogenomics Database
Organism: Platichthys flesus

Interactions in context:
- [the compound co-treated with 1-aminomethylphosphonic acid co-treated with mecoprop co-treated with acetochlor co-treated with 2,4-Dichlorophenoxyacetic Acid] results in increased expression of A2M mRNA (PMID 20566314)
- [the compound co-treated with 1-aminomethylphosphonic acid] results in increased expression of A2M mRNA (PMID 20566314)
- [the compound co-treated with 1-aminomethylphosphonic acid] results in increased expression of ABCF1 mRNA (PMID 20566314)
- [the compound co-treated with 1-aminomethylphosphonic acid] results in decreased expression of ACSL6 mRNA (PMID 20566314)
- [the compound co-treated with 1-aminomethylphosphonic acid co-treated with mecoprop co-treated with acetochlor co-treated with 2,4-Dichlorophenoxyacetic Acid] results in increased expression of ACTG1 mRNA (PMID 20566314)
- [the compound co-treated with 1-aminomethylphosphonic acid] results in decreased expression of AGXT2 mRNA (PMID 20566314)
- [the compound co-treated with 1-aminomethylphosphonic acid co-treated with mecoprop co-treated with acetochlor co-treated with 2,4-Dichlorophenoxyacetic Acid] results in decreased expression of AHSG mRNA (PMID 20566314)
- [the compound co-treated with 1-aminomethylphosphonic acid] results in decreased expression of ALDH2 mRNA (PMID 20566314)
- [the compound co-treated with 1-aminomethylphosphonic acid] results in decreased expression of ALDOB mRNA (PMID 20566314)
- [the compound co-treated with 1-aminomethylphosphonic acid] results in decreased expression of AMBP mRNA (PMID 20566314)
- [the compound co-treated with 1-aminomethylphosphonic acid co-treated with mecoprop co-treated with acetochlor co-treated with 2,4-Dichlorophenoxyacetic Acid] results in decreased expression of ANTIPROT1 mRNA (PMID 20566314)
- [the compound co-treated with 1-aminomethylphosphonic acid co-treated with mecoprop co-treated with acetochlor co-treated with 2,4-Dichlorophenoxyacetic Acid] results in decreased expression of APOB mRNA (PMID 20566314)
- [the compound co-treated with 1-aminomethylphosphonic acid] results in decreased expression of APOB mRNA (PMID 20566314)
- [the compound co-treated with 1-aminomethylphosphonic acid co-treated with mecoprop co-treated with acetochlor co-treated with 2,4-Dichlorophenoxyacetic Acid] results in decreased expression of APOC1 mRNA (PMID 20566314)
- [the compound co-treated with 1-aminomethylphosphonic acid] results in decreased expression of APOC1 mRNA (PMID 20566314)
- [the compound co-treated with 1-aminomethylphosphonic acid] results in decreased expression of APOC2 mRNA (PMID 20566314)
- [the compound co-treated with 1-aminomethylphosphonic acid co-treated with mecoprop co-treated with acetochlor co-treated with 2,4-Dichlorophenoxyacetic Acid] results in increased expression of APOEA mRNA (PMID 20566314)
- [the compound co-treated with 1-aminomethylphosphonic acid] results in decreased expression of APOEA mRNA (PMID 20566314)
- [the compound co-treated with 1-aminomethylphosphonic acid co-treated with mecoprop co-treated with acetochlor co-treated with 2,4-Dichlorophenoxyacetic Acid] results in increased expression of APOH mRNA (PMID 20566314)
- [the compound co-treated with 1-aminomethylphosphonic acid] results in increased expression of APOH mRNA (PMID 20566314)
- [the compound co-treated with 1-aminomethylphosphonic acid co-treated with mecoprop co-treated with acetochlor co-treated with 2,4-Dichlorophenoxyacetic Acid] results in increased expression of ASPDH mRNA (PMID 20566314)
- [the compound co-treated with 1-aminomethylphosphonic acid] results in decreased expression of ASPDH mRNA (PMID 20566314)
- [the compound co-treated with 1-aminomethylphosphonic acid] results in increased expression of ATP5F1D mRNA (PMID 20566314)
- [the compound co-treated with 1-aminomethylphosphonic acid co-treated with mecoprop co-treated with acetochlor co-treated with 2,4-Dichlorophenoxyacetic Acid] results in decreased expression of ATP5MC3 mRNA (PMID 20566314)
- [the compound co-treated with 1-aminomethylphosphonic acid] results in increased expression of ATP5PF mRNA (PMID 20566314)
- [the compound co-treated with 1-aminomethylphosphonic acid] results in decreased expression of BADH mRNA (PMID 20566314)
- [the compound co-treated with 1-aminomethylphosphonic acid co-treated with mecoprop co-treated with acetochlor co-treated with 2,4-Dichlorophenoxyacetic Acid] results in decreased expression of BHMT mRNA (PMID 20566314)
- [the compound co-treated with 1-aminomethylphosphonic acid] results in decreased expression of BHMT mRNA (PMID 20566314)
- [the compound co-treated with 1-aminomethylphosphonic acid co-treated with mecoprop co-treated with acetochlor co-treated with 2,4-Dichlorophenoxyacetic Acid] results in increased expression of C1R mRNA (PMID 20566314)
- [the compound co-treated with 1-aminomethylphosphonic acid] results in decreased expression of C9 mRNA (PMID 20566314)
- [the compound co-treated with 1-aminomethylphosphonic acid] results in decreased expression of CBS mRNA (PMID 20566314)
- [the compound co-treated with 1-aminomethylphosphonic acid co-treated with mecoprop co-treated with acetochlor co-treated with 2,4-Dichlorophenoxyacetic Acid] results in increased expression of CHT10 mRNA (PMID 20566314)
- [the compound co-treated with 1-aminomethylphosphonic acid co-treated with mecoprop co-treated with acetochlor co-treated with 2,4-Dichlorophenoxyacetic Acid] results in decreased expression of CORO2A mRNA (PMID 20566314)
- [the compound co-treated with 1-aminomethylphosphonic acid] results in decreased expression of COX4I2 mRNA (PMID 20566314)
- [the compound co-treated with 1-aminomethylphosphonic acid] results in decreased expression of COX6B1 mRNA (PMID 20566314)
- [the compound co-treated with 1-aminomethylphosphonic acid co-treated with mecoprop co-treated with acetochlor co-treated with 2,4-Dichlorophenoxyacetic Acid] results in increased expression of COX7C mRNA (PMID 20566314)
- [the compound co-treated with 1-aminomethylphosphonic acid] results in increased expression of CP mRNA (PMID 20566314)
- [the compound co-treated with 1-aminomethylphosphonic acid co-treated with mecoprop co-treated with acetochlor co-treated with 2,4-Dichlorophenoxyacetic Acid] results in decreased expression of CYP2K5 mRNA (PMID 20566314)
- [the compound co-treated with 1-aminomethylphosphonic acid] results in decreased expression of CYP2K5 mRNA (PMID 20566314)
- [the compound co-treated with 1-aminomethylphosphonic acid] results in increased expression of CYP2K6 mRNA (PMID 20566314)
- [the compound co-treated with 1-aminomethylphosphonic acid] affects the expression of CYTB mRNA (PMID 20566314)
- [the compound co-treated with 1-aminomethylphosphonic acid] results in increased expression of CYTB mRNA (PMID 20566314)
- [the compound co-treated with 1-aminomethylphosphonic acid co-treated with mecoprop co-treated with acetochlor co-treated with 2,4-Dichlorophenoxyacetic Acid] results in decreased expression of EEF2 mRNA (PMID 20566314)
- [the compound co-treated with 1-aminomethylphosphonic acid] results in decreased expression of EEF2 mRNA (PMID 20566314)
- [the compound co-treated with 1-aminomethylphosphonic acid] results in increased expression of EMC10 mRNA (PMID 20566314)
- [the compound co-treated with 1-aminomethylphosphonic acid] results in decreased expression of ENO1 mRNA (PMID 20566314)
- [the compound co-treated with 1-aminomethylphosphonic acid co-treated with mecoprop co-treated with acetochlor co-treated with 2,4-Dichlorophenoxyacetic Acid] results in decreased expression of F11 mRNA (PMID 20566314)
- [the compound co-treated with 1-aminomethylphosphonic acid co-treated with mecoprop co-treated with acetochlor co-treated with 2,4-Dichlorophenoxyacetic Acid] results in decreased expression of F2 mRNA (PMID 20566314)
- [the compound co-treated with 1-aminomethylphosphonic acid co-treated with mecoprop co-treated with acetochlor co-treated with 2,4-Dichlorophenoxyacetic Acid] results in decreased expression of FGA mRNA (PMID 20566314)
- [the compound co-treated with 1-aminomethylphosphonic acid] results in decreased expression of FGA mRNA (PMID 20566314)
- [the compound co-treated with 1-aminomethylphosphonic acid co-treated with mecoprop co-treated with acetochlor co-treated with 2,4-Dichlorophenoxyacetic Acid] results in decreased expression of FGB mRNA (PMID 20566314)
- [the compound co-treated with 1-aminomethylphosphonic acid co-treated with mecoprop co-treated with acetochlor co-treated with 2,4-Dichlorophenoxyacetic Acid] results in increased expression of FGB mRNA (PMID 20566314)
- [the compound co-treated with 1-aminomethylphosphonic acid] results in increased expression of FGB mRNA (PMID 20566314)
- [the compound co-treated with 1-aminomethylphosphonic acid co-treated with mecoprop co-treated with acetochlor co-treated with 2,4-Dichlorophenoxyacetic Acid] results in decreased expression of FGG mRNA (PMID 20566314)
- [the compound co-treated with 1-aminomethylphosphonic acid] results in decreased expression of FGG mRNA (PMID 20566314)
- [the compound co-treated with 1-aminomethylphosphonic acid co-treated with mecoprop co-treated with acetochlor co-treated with 2,4-Dichlorophenoxyacetic Acid] results in decreased expression of GAMT mRNA (PMID 20566314)
- [the compound co-treated with 1-aminomethylphosphonic acid] results in decreased expression of GSTT3 mRNA (PMID 20566314)
- [the compound co-treated with 1-aminomethylphosphonic acid] results in decreased expression of HAAO mRNA (PMID 20566314)
- [the compound co-treated with 1-aminomethylphosphonic acid co-treated with mecoprop co-treated with acetochlor co-treated with 2,4-Dichlorophenoxyacetic Acid] results in decreased expression of HABP2 mRNA (PMID 20566314)
- [the compound co-treated with 1-aminomethylphosphonic acid] results in decreased expression of HAL mRNA (PMID 20566314)
- [the compound co-treated with 1-aminomethylphosphonic acid] results in decreased expression of HARS1 mRNA (PMID 20566314)
- [the compound co-treated with 1-aminomethylphosphonic acid] results in decreased expression of HBA1 mRNA (PMID 20566314)
- [the compound co-treated with 1-aminomethylphosphonic acid] results in decreased expression of HBG2 mRNA (PMID 20566314)
- [the compound co-treated with 1-aminomethylphosphonic acid] results in decreased expression of HPD mRNA (PMID 20566314)
- [the compound co-treated with 1-aminomethylphosphonic acid co-treated with mecoprop co-treated with acetochlor co-treated with 2,4-Dichlorophenoxyacetic Acid] results in decreased expression of HS90B mRNA (PMID 20566314)
- [the compound co-treated with 1-aminomethylphosphonic acid co-treated with mecoprop co-treated with acetochlor co-treated with 2,4-Dichlorophenoxyacetic Acid] results in decreased expression of IGFALS mRNA (PMID 20566314)
- [the compound co-treated with 1-aminomethylphosphonic acid] results in decreased expression of ITGB1A mRNA (PMID 20566314)
- [the compound co-treated with 1-aminomethylphosphonic acid] results in decreased expression of ITIH3 mRNA (PMID 20566314)
- [the compound co-treated with 1-aminomethylphosphonic acid co-treated with mecoprop co-treated with acetochlor co-treated with 2,4-Dichlorophenoxyacetic Acid] results in increased expression of KLKB1 mRNA (PMID 20566314)
- [the compound co-treated with 1-aminomethylphosphonic acid co-treated with mecoprop co-treated with acetochlor co-treated with 2,4-Dichlorophenoxyacetic Acid] results in decreased expression of LECT2 mRNA (PMID 20566314)
- [the compound co-treated with 1-aminomethylphosphonic acid] results in decreased expression of LECT2 mRNA (PMID 20566314)
- [the compound co-treated with 1-aminomethylphosphonic acid co-treated with mecoprop co-treated with acetochlor co-treated with 2,4-Dichlorophenoxyacetic Acid] results in decreased expression of MAT1A mRNA (PMID 20566314)
- [the compound co-treated with 1-aminomethylphosphonic acid co-treated with mecoprop co-treated with acetochlor co-treated with 2,4-Dichlorophenoxyacetic Acid] results in decreased expression of MDH1 mRNA (PMID 20566314)
- [the compound co-treated with 1-aminomethylphosphonic acid] results in decreased expression of MFAP4 mRNA (PMID 20566314)
- [the compound co-treated with 1-aminomethylphosphonic acid co-treated with mecoprop co-treated with acetochlor co-treated with 2,4-Dichlorophenoxyacetic Acid] results in decreased expression of MID1IP1 mRNA (PMID 20566314)
- [the compound co-treated with 1-aminomethylphosphonic acid] results in decreased expression of MID1IP1 mRNA (PMID 20566314)
- [the compound co-treated with 1-aminomethylphosphonic acid co-treated with mecoprop co-treated with acetochlor co-treated with 2,4-Dichlorophenoxyacetic Acid] results in increased expression of MINPP1 mRNA (PMID 20566314)
- [the compound co-treated with 1-aminomethylphosphonic acid co-treated with mecoprop co-treated with acetochlor co-treated with 2,4-Dichlorophenoxyacetic Acid] results in increased expression of MIOX mRNA (PMID 20566314)
- [the compound co-treated with 1-aminomethylphosphonic acid] results in increased expression of MSMB mRNA (PMID 20566314)
- [the compound co-treated with 1-aminomethylphosphonic acid] results in decreased expression of MTHFD1 mRNA (PMID 20566314)
- [the compound co-treated with 1-aminomethylphosphonic acid] results in increased expression of NPSN mRNA (PMID 20566314)
- [the compound co-treated with 1-aminomethylphosphonic acid] results in decreased expression of OLR1 mRNA (PMID 20566314)
- [the compound co-treated with 1-aminomethylphosphonic acid] results in decreased expression of OTOGL mRNA (PMID 20566314)
- [the compound co-treated with 1-aminomethylphosphonic acid] results in increased expression of PDCD4 mRNA (PMID 20566314)
- [the compound co-treated with 1-aminomethylphosphonic acid co-treated with mecoprop co-treated with acetochlor co-treated with 2,4-Dichlorophenoxyacetic Acid] results in increased expression of PLG mRNA (PMID 20566314)
- [the compound co-treated with 1-aminomethylphosphonic acid co-treated with mecoprop co-treated with acetochlor co-treated with 2,4-Dichlorophenoxyacetic Acid] results in decreased expression of PRMT1 mRNA (PMID 20566314)
- [the compound co-treated with 1-aminomethylphosphonic acid] results in decreased expression of PRMT1 mRNA (PMID 20566314)
- [the compound co-treated with 1-aminomethylphosphonic acid] results in decreased expression of PSMB7 mRNA (PMID 20566314)
- [the compound co-treated with 1-aminomethylphosphonic acid] results in increased expression of PSMC6 mRNA (PMID 20566314)
- [the compound co-treated with 1-aminomethylphosphonic acid] results in decreased expression of RACK1 mRNA (PMID 20566314)
- [the compound co-treated with 1-aminomethylphosphonic acid] results in decreased expression of RBM25 mRNA (PMID 20566314)
- [the compound co-treated with 1-aminomethylphosphonic acid co-treated with mecoprop co-treated with acetochlor co-treated with 2,4-Dichlorophenoxyacetic Acid] results in increased expression of RPL10A mRNA (PMID 20566314)
- [the compound co-treated with 1-aminomethylphosphonic acid] results in decreased expression of RPL10L mRNA (PMID 20566314)
- [the compound co-treated with 1-aminomethylphosphonic acid] results in decreased expression of RPL11 mRNA (PMID 20566314)
- [the compound co-treated with 1-aminomethylphosphonic acid] results in decreased expression of RPL12 mRNA (PMID 20566314)
- [the compound co-treated with 1-aminomethylphosphonic acid] results in decreased expression of RPL15 mRNA (PMID 20566314)
- [the compound co-treated with 1-aminomethylphosphonic acid co-treated with mecoprop co-treated with acetochlor co-treated with 2,4-Dichlorophenoxyacetic Acid] results in decreased expression of RPL21 mRNA (PMID 20566314)
- [the compound co-treated with 1-aminomethylphosphonic acid co-treated with mecoprop co-treated with acetochlor co-treated with 2,4-Dichlorophenoxyacetic Acid] results in increased expression of RPL22 mRNA (PMID 20566314)
- [the compound co-treated with 1-aminomethylphosphonic acid co-treated with mecoprop co-treated with acetochlor co-treated with 2,4-Dichlorophenoxyacetic Acid] results in decreased expression of RPL27 mRNA (PMID 20566314)
- [the compound co-treated with 1-aminomethylphosphonic acid] results in increased expression of RPL27 mRNA (PMID 20566314)
- [the compound co-treated with 1-aminomethylphosphonic acid] results in increased expression of RPL28 mRNA (PMID 20566314)
- [the compound co-treated with 1-aminomethylphosphonic acid] results in increased expression of RPL32 mRNA (PMID 20566314)
- [the compound co-treated with 1-aminomethylphosphonic acid co-treated with mecoprop co-treated with acetochlor co-treated with 2,4-Dichlorophenoxyacetic Acid] results in increased expression of RPL35A mRNA (PMID 20566314)
- [the compound co-treated with 1-aminomethylphosphonic acid co-treated with mecoprop co-treated with acetochlor co-treated with 2,4-Dichlorophenoxyacetic Acid] results in decreased expression of RPL7 mRNA (PMID 20566314)
- [the compound co-treated with 1-aminomethylphosphonic acid co-treated with mecoprop co-treated with acetochlor co-treated with 2,4-Dichlorophenoxyacetic Acid] results in increased expression of RPL8 mRNA (PMID 20566314)
- [the compound co-treated with 1-aminomethylphosphonic acid] results in increased expression of RPLP2 mRNA (PMID 20566314)
- [the compound co-treated with 1-aminomethylphosphonic acid] results in increased expression of RPN2 mRNA (PMID 20566314)
- [the compound co-treated with 1-aminomethylphosphonic acid co-treated with mecoprop co-treated with acetochlor co-treated with 2,4-Dichlorophenoxyacetic Acid] results in increased expression of RPS11 mRNA (PMID 20566314)
- [the compound co-treated with 1-aminomethylphosphonic acid] results in increased expression of RPS16 mRNA (PMID 20566314)
- [the compound co-treated with 1-aminomethylphosphonic acid] results in decreased expression of RPS27 mRNA (PMID 20566314)
- [the compound co-treated with 1-aminomethylphosphonic acid co-treated with mecoprop co-treated with acetochlor co-treated with 2,4-Dichlorophenoxyacetic Acid] results in decreased expression of RPS5 mRNA (PMID 20566314)
- [the compound co-treated with 1-aminomethylphosphonic acid co-treated with mecoprop co-treated with acetochlor co-treated with 2,4-Dichlorophenoxyacetic Acid] results in decreased expression of RPS8A mRNA (PMID 20566314)
- [the compound co-treated with 1-aminomethylphosphonic acid] results in decreased expression of RS11 mRNA (PMID 20566314)
- [the compound co-treated with 1-aminomethylphosphonic acid] results in decreased expression of RS13 mRNA (PMID 20566314)
- [the compound co-treated with 1-aminomethylphosphonic acid co-treated with mecoprop co-treated with acetochlor co-treated with 2,4-Dichlorophenoxyacetic Acid] results in increased expression of RS2 mRNA (PMID 20566314)
- [the compound co-treated with 1-aminomethylphosphonic acid] results in decreased expression of RS25 mRNA (PMID 20566314)
- [the compound co-treated with 1-aminomethylphosphonic acid co-treated with mecoprop co-treated with acetochlor co-treated with 2,4-Dichlorophenoxyacetic Acid] results in decreased expression of RSSA mRNA (PMID 20566314)
- [the compound co-treated with 1-aminomethylphosphonic acid co-treated with mecoprop co-treated with acetochlor co-treated with 2,4-Dichlorophenoxyacetic Acid] results in decreased expression of SC5D mRNA (PMID 20566314)
- [the compound co-treated with 1-aminomethylphosphonic acid co-treated with mecoprop co-treated with acetochlor co-treated with 2,4-Dichlorophenoxyacetic Acid] results in increased expression of SERPINC1 mRNA (PMID 20566314)
- [the compound co-treated with 1-aminomethylphosphonic acid] results in decreased expression of SERPIND1 mRNA (PMID 20566314)
- [the compound co-treated with 1-aminomethylphosphonic acid] results in decreased expression of SERPINF2 mRNA (PMID 20566314)
- [the compound co-treated with 1-aminomethylphosphonic acid co-treated with mecoprop co-treated with acetochlor co-treated with 2,4-Dichlorophenoxyacetic Acid] results in increased expression of SERPING1 mRNA (PMID 20566314)
- [the compound co-treated with 1-aminomethylphosphonic acid] results in decreased expression of SERPING1 mRNA (PMID 20566314)
- [the compound co-treated with 1-aminomethylphosphonic acid co-treated with mecoprop co-treated with acetochlor co-treated with 2,4-Dichlorophenoxyacetic Acid] results in increased expression of SHMT2 mRNA (PMID 20566314)
- [the compound co-treated with 1-aminomethylphosphonic acid] results in decreased expression of SLC2A2 mRNA (PMID 20566314)
- [the compound co-treated with 1-aminomethylphosphonic acid co-treated with mecoprop co-treated with acetochlor co-treated with 2,4-Dichlorophenoxyacetic Acid] results in increased expression of TBT-BP1 mRNA (PMID 20566314)
- [the compound co-treated with 1-aminomethylphosphonic acid] results in increased expression of TF mRNA (PMID 20566314)
- [the compound co-treated with 1-aminomethylphosphonic acid] results in increased expression of TNFRSF14 mRNA (PMID 20566314)
- [the compound co-treated with 1-aminomethylphosphonic acid] results in increased expression of TOP1 mRNA (PMID 20566314)
- [the compound co-treated with 1-aminomethylphosphonic acid co-treated with mecoprop co-treated with acetochlor co-treated with 2,4-Dichlorophenoxyacetic Acid] results in decreased expression of TPT1 mRNA (PMID 20566314)
- [the compound co-treated with 1-aminomethylphosphonic acid co-treated with mecoprop co-treated with acetochlor co-treated with 2,4-Dichlorophenoxyacetic Acid] results in increased expression of TRMT12 mRNA (PMID 20566314)
- [the compound co-treated with 1-aminomethylphosphonic acid] results in decreased expression of TUSC3 mRNA (PMID 20566314)
- [the compound co-treated with 1-aminomethylphosphonic acid] results in decreased expression of UGP2 mRNA (PMID 20566314)
- [the compound co-treated with 1-aminomethylphosphonic acid] results in decreased expression of UOX mRNA (PMID 20566314)
- [the compound co-treated with 1-aminomethylphosphonic acid] results in increased expression of VTNB mRNA (PMID 20566314)

Compound: Herbicides (MeSH D006540)
